PHKG1
Type: protein
Organism: Homo sapiens
Identifier: Q16816
Protein name: Phosphorylase b kinase gamma catalytic chain, skeletal muscle/heart isoform

Curated causal relations that act on it:
PHKA1 (Phosphorylase b kinase regulatory subunit alpha, skeletal muscle isoform) down-regulates the activity of PHKG1 by binding.
  Evidence (PMID 10487978; Homo sapiens): Phk is among the most complex of the protein kinases so far elucidated. It has one catalytic (gamma) subunit and three different regulatory (alpha, beta, and delta) subunits, a molecular mass of 1.3 X 106 daltons, and each holoenzyme molecule is presumed to contain four molecules of each subunit. The three regulatory subunits inhibit the phosphotransferase activity of the gamma subunit.

PHKA2 (Phosphorylase b kinase regulatory subunit alpha, liver isoform) down-regulates the activity of PHKG1 by binding.
  Evidence (PMID 10487978; Homo sapiens): Phk is among the most complex of the protein kinases so far elucidated. It has one catalytic (gamma) subunit and three different regulatory (alpha, beta, and delta) subunits, a molecular mass of 1.3 X 106 daltons, and each holoenzyme molecule is presumed to contain four molecules of each subunit. The three regulatory subunits inhibit the phosphotransferase activity of the gamma subunit.

PHKG1 (Phosphorylase b kinase gamma catalytic chain, skeletal muscle/heart isoform) acts, with unknown effect, on PHKG1 by phosphorylation at Ser82 (VDILRKVsGHPNIIQ), Ser31 (EILGRGVsSVVRRCI).
  Evidence (PMID 7935360; in vitro): Phosphopeptides correspond to sequences occurring in the gamma-subunit of phosphorylase kinase […] undergoes autophosphorylation. phosphorylation occurs primarily at Ser30 while in the latter an additional reaction takes place at Ser81.